HK1: pathway-derived functional interactions
Reactome functional interaction network. Organism: Homo sapiens.

- HK1 is acted on by [expression control] FOSL1, USF1.